Organism: Rattus norvegicus
Source: PhosphoSitePlus regulatory sites

Modified sites with a known effect (2):
- S243 phosphorylation: AEKYAKEsLKEEDES | function: protein stabilization | PMID 14583091
- S250 phosphorylation: SLKEEDEsDDDNM__ | function: protein stabilization | PMID 14583091

Protein: Psma3 (proteasome 20S subunit alpha 3)
Protein type: EC 3.4.25.1; Protease; Proteasome complex
UniProt: P18422
